A glycan

Properties
- Mass: 828.7
- Composition: (Glc)5

Name of this glycan: (Glc)5
KEGG glycan G07766

Cross-references
- CCSD
- GlyTouCan: G62484VE
- JCGGDB: JCGG-STR013453
